PCDHB17P (Homo sapiens): relations recorded in Comparative Toxicogenomics Database

PCDHB17P is affected by S-(1,2-dichlorovinyl)-L-cysteine [PMID 35811015]; aflatoxin B1 [PMID 27153756]; benzo[a]pyrene [PMID 27901495]; lipopolysaccharide [PMID 35811015].